L-tryptophan biosynthesis in Prochlorococcus marinus (strain MIT 9312)

Class: Amino-acid biosynthesis

Sub-pathway: L-tryptophan from chorismate
Step 2 of 5: Anthranilate phosphoribosyltransferase, gene trpD (PMT9312_0847), UniProt Q31B38, EC 2.4.2.18
  N-(5-phospho-beta-D-ribosyl)anthranilate + diphosphate = 5-phospho-alpha-D-ribose 1-diphosphate + anthranilate [RHEA:11768]
  Cofactors: Mg(2+)
  Evidence for the pathway: by sequence model
Step 4 of 5: Indole-3-glycerol phosphate synthase, gene trpC (PMT9312_1393), UniProt Q319J2, EC 4.1.1.48
  1-(2-carboxyphenylamino)-1-deoxy-D-ribulose 5-phosphate + H(+) = (1S,2R)-1-C-(indol-3-yl)glycerol 3-phosphate + CO2 + H2O [RHEA:23476]
  Evidence for the pathway: by sequence model
Step 5 of 5: Tryptophan synthase beta chain, gene trpB (PMT9312_0166), UniProt Q31D17, EC 4.2.1.20
  (1S,2R)-1-C-(indol-3-yl)glycerol 3-phosphate + L-serine = D-glyceraldehyde 3-phosphate + L-tryptophan + H2O [RHEA:10532]
  Cofactors: pyridoxal 5'-phosphate
  Evidence for the pathway: by sequence model
